Sleep-Related Neurogenic Tachypnea
Organism: Homo sapiens
Source: DisGeNet, disease

Members (7):
1. BHLHE41, CHRNA4, CHRNB2, HTR7, IL1B, POMC, SLC6A3